Pathway figure: Biosynthetic pathway for the (S)-3-chloro-5-hydroxy-Beta-tyrosine moiety of the C-1027 enediyne chromophore from L-tyrosine (2)
Paper: Characterization of the Two-Component, FAD-Dependent Monooxygenase SgcC That Requires Carrier Protein-Tethered Substrates for the Biosynthesis of the Enediyne Antitumor Antibiotic C-1027. Shuangjun Lin, et al. J Am Chem Soc. 2008 May 21;130(20):6616-6623. PMC6312381, F2

Caption: Biosynthetic pathway for the (S)-3-chloro-5-hydroxy-β-tyrosine moiety of the C-1027 enediyne chromophore from L-tyrosine (2).
